A human signalling or metabolic network element (an asterisk marks a variant)

Definition:
BCR-ABL -> (CRKL+CBL+CRK) -> PI3K -> PIP3 -> AKT -| BAD

Steps:
1) BCR-ABL (ABL1*) activates (CRKL+CBL+CRK).
2) (CRKL+CBL+CRK) activates PI3K (PIK3CA, PIK3CB, PIK3CD).
3) PI3K leads to PIP3 (Phosphatidylinositol-3, 4, 5-trisphosphate).
4) PIP3 activates AKT (AKT1, AKT2, AKT3).
5) AKT inhibits BAD.

Variants:
  25v1 (BCR-ABL)  BCR-ABL1 fusion
  25v2 (BCR-ABL)  First generation TKI-resistant ABL1 mutation

Metabolites:
  Phosphatidylinositol-3,4,5-trisphosphate (C05981)

Genes:
  ABL1; ABL proto-oncogene 1, non-receptor tyrosine kinase (GeneID 25)
  CRKL; CRK proto-oncogene, adaptor protein (GeneID 1399)
  CBL; Cbl proto-oncogene (GeneID 867)
  CRK; CRK proto-oncogene, adaptor protein (GeneID 1398)
  PIK3CA; phosphatidylinositol-4,5-bisphosphate 3-kinase catalytic subunit alpha (GeneID 5290)
  PIK3CB; phosphatidylinositol-4,5-bisphosphate 3-kinase catalytic subunit beta (GeneID 5291)
  PIK3CD; phosphatidylinositol-4,5-bisphosphate 3-kinase catalytic subunit delta (GeneID 5293)
  AKT1; AKT serine/threonine kinase 1 (GeneID 207)
  AKT2; AKT serine/threonine kinase 2 (GeneID 208)
  AKT3; AKT serine/threonine kinase 3 (GeneID 10000)
  BAD; BCL2 associated agonist of cell death (GeneID 572)

Name of this network: BCR-ABL fusion kinase to PI3K signaling pathway
KEGG network element N00048, Homo sapiens
Type: Variant

Network maps:
  Chronic myeloid leukemia (nt06276)
  PI3K signaling (cancer) (nt06214)

Pathways:
  Chronic myeloid leukemia (hsa05220)

Diseases:
  Chronic myeloid leukemia (H00004)

References:
  Faderl S et al. The biology of chronic myeloid leukemia. N Engl J Med 341:164-72 (1999) doi:10.1056/NEJM199907153410306
  Deininger MW et al. The molecular biology of chronic myeloid leukemia. Blood 96:3343-56 (2000)
  Calabretta B and Perrotti D. The biology of CML blast crisis. Blood 103:4010-22 (2004) doi:10.1182/blood-2003-12-4111
